ARL2: pathway-derived functional interactions
Reactome functional interaction network. Organism: Homo sapiens.

- ARL2 inhibits (-) [inhibition] TBCD, TUBB1, TUBB2A, TUBB2B, TUBB3, TUBB4A, TUBB4B, TUBB6.
- ARL2 is functionally linked, without direction, to [same complex, same reaction] CALM3.
- ARL2 is functionally linked, without direction, to [same complex, shared input] ARL2BP, KRAS, PDE6D, SLC25A4.